Triacetate lactone (cpd01781) in ModelSEED biochemistry

formula C6H6O3, charge 0, mass 125.0; SMILES Cc1cc(=O)cc(O)o1; InChIKey OOKCZXGEYPSNIM-UHFFFAOYSA-N

Synonyms: 4-Hydroxy-6-methyl-2-pyrone; 4-hydroxy-6-methyl-2-pyrone; 4-hydroxy-6-methyl-2H-pyran-2-one; triacetic acid lactone

KEGG C02752; MetaCyc CPD-6862; ChEBI 16458

Formed in:
- Acetyl-CoA + 2 H+ + 2 Malonyl-CoA <=> 3 CoA + 2 CO2 + Triacetate lactone (rxn04368)
Consumed in:
- H2O + Triacetate lactone => H+ + Triacetate (rxn02630, EC 3.1.1.38)